Equation: (+)-copalyl diphosphate + H2O = nezukol + diphosphate
Left side:
- (+)-copalyl diphosphate [5α,9α,10β-labda-8(20),13-dien-15-yl diphosphate(3−)]: CHEBI:58635; formula C20H33O7P2, charge -3; SMILES C=C1CC[C@H]2C(C)(C)CCC[C@]2(C)[C@H]1CC/C(C)=C/COP(=O)([O-])OP(=O)([O-])[O-]
- H2O [water]: CHEBI:15377; formula H2O, charge 0; SMILES O
Right side:
- nezukol: CHEBI:138166; formula C20H34O, charge 0; SMILES C=C[C@@]1(C)CC[C@H]2[C@@](O)(CC[C@H]3C(C)(C)CCC[C@@]32C)C1
- diphosphate [diphosphate(3−)]: CHEBI:33019; formula HO7P2, charge -3; SMILES O=P([O-])([O-])OP(=O)([O-])O
Reaction SMILES (left to right): [H][C@@]12CCC(=C)[C@H](CC/C(C)=C/COP(=O)([O-])OP(=O)([O-])[O-])[C@@]1(C)CCCC2(C)C.[H]O[H]>>[H][C@]12CC[C@](C)(C=C)C[C@]1(O)CC[C@@]1([H])C(C)(C)CCC[C@]21C.O=P([O-])([O-])OP(=O)([O-])O
Status: approved, chemically balanced.

Enzymes curated in Swiss-Prot (1 proteins, 1 organisms):
- Isodon rubescens (Rabdosia rubescens): KSL3 (A0A1X9ISH5; physiological direction left-to-right; experimental; PMID:28445526)

Literature: PMID:28445526

Enzyme classification: EC 4.2.3.183, nezukol synthase
Cross-references: MetaCyc RXN-18888; KEGG R11848
Rhea entry RHEA:54376.
